Automatic matches of the figure's words to Homo sapiens gene names (unchecked): RAF1, PIK3R6, PIK3R4, MAP2K2, CSF1R, PIK3R5, MAP2K1, CSF1, MAPK3, KRAS, PIK3CA, MAPK1, HRAS, PIK3R3, PIK3CD, NRAS, BRAF, PIK3CB, ARAF, PIK3CG

Caption: Model of signaling pathway.
Paper: PATHWAY CROSS-TALK BETWEEN RAS/RAF AND PI3K IN PROMOTION OF M-CSF-INDUCED MEK/ERK-MEDIATED OSTEOCLAST SURVIVAL. Elizabeth W. Bradley, et al. J Cell Biochem. ;104(4):1439-1451. PMC3530847, Figure 10
Pathway figure: Signaling pathway
